Organism: Homo sapiens

Regulation collected from pathway and interaction resources:
1. Binding partners, no direction known: CACNA1A [InnateDB, Lit-BM-17; PMID 21078624]

Intercellular roles and location: intracellular

Target: RBM12B
Identifier: Q8IXT5
Protein name: RNA-binding protein 12B